TMEM187 (Homo sapiens): relations recorded in Comparative Toxicogenomics Database
This database curates links between chemicals and genes. Its gene-to-gene pairs are inferred by rule, often only because both genes are linked to the same chemical, so the cited papers may not show a direct effect.

TMEM187 has its state changed by AQP7 [PMID 11972053, 32406909]; AQP9 [PMID 11972053, 19341753, 32406909]; AS3MT [PMID 28537708, 32406909]; CTSL [PMID 23968587, 32406909]; GSTO1 [PMID 16930657, 32406909]; PNP [PMID 12928150, 19248796, 32406909]; SLCO1B1 [PMID 16479312, 32406909].
TMEM187 is affected by 17beta-estradiol [PMID 31614463]; 2,2',5,5'-tetrachlorobiphenyl [PMID 36804509]; 5-fluorouracil [PMID 34151400]; Lactic Acid [PMID 30851411]; aflatoxin B1 [PMID 30157460]; aristolochic acid A [PMID 33212167]; arsenite(3-) [PMID 32406909]; benzo[a]pyrene [PMID 22316170, 27901495]; copper(II) sulfate [PMID 19549813]; dinophysistoxin 1 [PMID 28939011]; niclosamide [PMID 36318118]; phenobarbital [PMID 19159669]; quercetin [PMID 21632981]; sodium arsenite [PMID 28589171]; urethane [PMID 28818685]; valproic acid [PMID 29154799].
TMEM187 is in a complex with G3BP1.